Compound: 'Activated' tRNA
KEGG compound C02342

Reactions
* L-Cysteine + 'Activated' tRNA <=> L-Serine + tRNA containing a thionucleotide (R03923, EC 2.8.1.4)
